Ortholog: EH domain-containing protein 2
KEGG ortholog K12469
Symbol: EHD2

Pathways:
Endocytosis (map04144)

Functional classification:
KEGG Orthology (KO) > Brite Hierarchies > Protein families: genetic information processing > Membrane trafficking
Membrane trafficking > Endocytosis > Clathrin-mediated endocytosis > Others

Genes in model organisms:
Homo sapiens (human): EHD2
Mus musculus (house mouse): Ehd2
Rattus norvegicus (rat): Ehd2
Danio rerio (zebrafish): ehd2b, ehd2a

References:
Grant BD and Caplan S. Mechanisms of EHD/RME-1 protein function in endocytic transport. Traffic 9:2043-52 (2008) PMID:18801062
George M et al. Shared as well as distinct roles of EHD proteins revealed by biochemical and functional comparisons in mammalian cells and C. elegans. BMC Cell Biol 8:3 (2007) PMID:17233914
